NDUFC2 (NADH dehydrogenase (ubiquinone) 1, subcomplex unknown, 2, 14.5kDa)
Signalling relations curated in SPIKE. Organism: Homo sapiens.

- Member of: HP subcomplex (complex)